# quorum-sensing control repressor (qscR, PA1898); also called phzR

Organism: Pseudomonas aeruginosa PAO1
Location: Cytoplasmic
General function: regulation of transcription, DNA-templated, negative regulation of secondary metabolite biosynthetic process, quorum sensing
Specific function: transcription regulatory region DNA binding, DNA binding, sequence-specific DNA binding transcription factor activity